DUXAP8 (Homo sapiens): relations recorded in Comparative Toxicogenomics Database

DUXAP8 is affected by doxorubicin [PMID 29803840]; leflunomide [PMID 28988120]; methylparaben [PMID 31745603]; propofol [PMID 35238236].